hexacosanoyl-CoA + malonyl-CoA + H(+) = 3-oxooctacosanyol-CoA + CO2 + CoA
Rhea reaction RHEA:36519

Left side:
- hexacosanoyl-CoA [hexacosanoyl-CoA(4−)]: CHEBI:64868; formula C47H82N7O17P3S, charge -4; SMILES CCCCCCCCCCCCCCCCCCCCCCCCCC(=O)SCCNC(=O)CCNC(=O)[C@H](O)C(C)(C)COP(=O)([O-])OP(=O)([O-])OC[C@H]1O[C@@H](n2cnc3c(N)ncnc32)[C@H](O)[C@@H]1OP(=O)([O-])[O-]
- malonyl-CoA [malonyl-CoA(5−)]: CHEBI:57384; formula C24H33N7O19P3S, charge -5; SMILES CC(C)(COP(=O)([O-])OP(=O)([O-])OC[C@H]1O[C@@H](n2cnc3c(N)ncnc32)[C@H](O)[C@@H]1OP(=O)([O-])[O-])[C@@H](O)C(=O)NCCC(=O)NCCSC(=O)CC(=O)[O-]
- H(+) [hydron]: CHEBI:15378; formula H, charge 1; SMILES [H+]
Right side:
- 3-oxooctacosanyol-CoA [3-oxo-octacosanoyl-CoA(4−)]: CHEBI:73976; formula C49H84N7O18P3S, charge -4; SMILES CCCCCCCCCCCCCCCCCCCCCCCCCC(=O)CC(=O)SCCNC(=O)CCNC(=O)[C@H](O)C(C)(C)COP(=O)([O-])OP(=O)([O-])OC[C@H]1O[C@@H](n2cnc3c(N)ncnc32)[C@H](O)[C@@H]1OP(=O)([O-])[O-]
- CO2 [carbon dioxide]: CHEBI:16526; formula CO2, charge 0; SMILES O=C=O
- CoA [coenzyme A(4−)]: CHEBI:57287; formula C21H32N7O16P3S, charge -4; SMILES CC(C)(COP(=O)([O-])OP(=O)([O-])OC[C@H]1O[C@@H](n2cnc3c(N)ncnc32)[C@H](O)[C@@H]1OP(=O)([O-])[O-])[C@@H](O)C(=O)NCCC(=O)NCCS
Reaction SMILES (left to right): CCCCCCCCCCCCCCCCCCCCCCCCCC(=O)SCCNC(=O)CCNC(=O)[C@H](O)C(C)(C)COP(=O)([O-])OP(=O)([O-])OC[C@H]1O[C@@H](N2C=NC3=C2N=CN=C3N)[C@H](O)[C@@H]1OP(=O)([O-])[O-].CC(C)(COP(=O)([O-])OP(=O)([O-])OC[C@H]1O[C@@H](N2C=NC3=C2N=CN=C3N)[C@H](O)[C@@H]1OP(=O)([O-])[O-])[C@@H](O)C(=O)NCCC(=O)NCCSC(=O)CC(=O)[O-].[H+]>>CCCCCCCCCCCCCCCCCCCCCCCCCC(=O)CC(=O)SCCNC(=O)CCNC(=O)[C@H](O)C(C)(C)COP(=O)([O-])OP(=O)([O-])OC[C@H]1O[C@@H](N2C=NC3=C2N=CN=C3N)[C@H](O)[C@@H]1OP(=O)([O-])[O-].O=C=O.CC(C)(COP(=O)([O-])OP(=O)([O-])OC[C@H]1O[C@@H](N2C=NC3=C2N=CN=C3N)[C@H](O)[C@@H]1OP(=O)([O-])[O-])[C@@H](O)C(=O)NCCC(=O)NCCS
Status: approved, chemically balanced.
Gene Ontology function: GO:0009922 fatty acid elongase activity
Specific form of: a very-long-chain acyl-CoA + malonyl-CoA + H(+) = a very-long-chain 3-oxoacyl-CoA + CO2 + CoA (RHEA:32727)

Enzymes curated in Swiss-Prot (5 proteins, 4 organisms):
- Homo sapiens (Human): ELOVL1, Very long chain fatty acid elongase 1 (Q9BW60; physiological direction left-to-right; experimental; PMID:20937905); ELOVL4, Very long chain fatty acid elongase 4 (Q9GZR5; physiological direction left-to-right; experimental; PMID:20937905)
- Mus musculus (Mouse): Elovl4, Very long chain fatty acid elongase 4 (Q9EQC4; physiological direction left-to-right; experimental; PMID:18728184, PMID:24569140)
- Macaca fascicularis (Crab-eating macaque) (Cynomolgus monkey): ELOVL4, Very long chain fatty acid elongase 4 (Q95K73; physiological direction left-to-right; by similarity)
- Macaca mulatta (Rhesus macaque): ELOVL4, Very long chain fatty acid elongase 4 (Q3S8M4; physiological direction left-to-right; by similarity)

Literature: PMID:20937905
